MNXR197442: RXN-12358.c

Reaction: 7,8-dihydro-D-neopterin 2'-phosphate (MNXM1363492) + H2O (WATER) = Dihydroneopterin (MNXM1371239) + phosphate (MNXM9)
Mass and charge balanced.
Compounds:
- 7,8-dihydro-D-neopterin 2'-phosphate (MNXM1363492; seedM:cpd23839), C9H12N5O7P, charge -2, SMILES NC1=NC(=O)C2=C(NCC(C(=O)[C@@H](CO)OP(=O)([O-])[O-])N2)N1
- H2O (WATER; mnx:WATER), H2O, charge 0, SMILES [H]O[H]
- Dihydroneopterin (MNXM1371239; seedM:cpd02961), C9H13N5O4, charge 0, SMILES NC1=NC(=O)C2=C(NCC(C(=O)[C@H](O)CO)N2)N1
- phosphate (MNXM9; chebi:43474), HO4P, charge -2, SMILES [H]OP(=O)([O-])[O-]
EC numbers: 3.6.1.-

The same reaction in each source database:
- ModelSEED rxn22817 (RXN-12358.c): H2O + 7,8-dihydro-D-neopterin 2'-phosphate = Phosphate + Dihydroneopterin
